dihydrodipicolinate reductase (EC 1.17.1.8): catalytic mechanism

Dihydrodipicolinate reductase catalyses the conversion of 4-hydroxy-tetrahydrodipicolinate (HTPA) to tetrahydrodipicolinate. It can use both NADH and NADPH as a reductant, with NADH being twice as effective as NADPH The enzyme is a component of the biosynthetic pathway that leads to diaminopimelate and lysine in bacteria and higher plants. Because these pathways are unique to microorganisms and plants, they may represent attractive targets for new antimicrobial or herbicidal compounds.
Reference protein: 4-hydroxy-tetrahydrodipicolinate reductase, dapB (P04036) of Escherichia coli (strain K12)
Reaction: water (CHEBI:15377) + NAD(1-) (CHEBI:57540) + (S)-2,3,4,5-tetrahydrodipicolinate(2-) (CHEBI:16845) => NADH(2-) (CHEBI:57945) + hydron (CHEBI:15378) + (2S,4S)-4-hydroxy-2,3,4,5-tetrahydrodipicolinate(2-) (CHEBI:67139)

Mechanism proposal 1 (rating 3 of 3): Lysine polarises the imine to promote hydride transfer from NADH, and then stabilises the enemine intermediate. The intermediate then removes a proton from water, which is activated by histidine.
Step 1. 
References: Three-Dimensional Structure ofEscherichia coliDihydrodipicolinate Reductase in Complex with NADH and the Inhibitor 2,6-Pyridinedicarboxylate†,‡ (PMID:9398235)

Catalytic residues:
- His159 (His159 in PDB 1arz chain A, CATH 3.30.360.10): activator, proton shuttle (general acid/base)
- Lys163 (Lys163 in PDB 1arz chain A, CATH 3.30.360.10): activator, electrostatic stabiliser, proton shuttle (general acid/base)
